TMEM102 (transmembrane protein 102)
Signalling relations curated in SPIKE. Organism: Homo sapiens.

Interacts with: YWHAG (Y2H) [PMID 15324660, 17145710]